Organism: Homo sapiens
Source: DisGeNet, disease

Members (2):
HSD17B4, PIPOX

Category: Peroxisomal Dysfunction, Multiple